Organism: Schizosaccharomyces pombe 972h-
Assembly: Heterodimer

Components:
1. GTP (CHEBI:15996)
2. hbs1 (Elongation factor 1 alpha-like protein, UniProt O74774), 1 copy
3. dom34 (Protein dom34, UniProt Q9USL5), 1 copy

PDB structures: 3MCA
Evidence: physical interaction evidence used in manual assertion (ECO:0000353); intact:EBI-15882268
References: PMID 20890290

Complex: DOM34-HBS1 ribosome dissociation complex
Complex Portal accession: CPX-26477

Plays a role in RNA quality control in No-Go decay, releasing ribosomes that are stalled at the 3' end of mRNAs lacking a termination codon, promoting release of the nascent peptide or a tRNA-peptide conjugate, thus committing the remaining ribosome–mRNA complex to ribosome release or endonucleolytic cleavage Also mediates dissociation of inactive 80S ribosomes associated in a non-translating, inactive pool, for example following stress-induced global shut-down of translation. Binds to the ribosomal A site. GTP hydrolysis, dissociation of HBS1 and accommodation of DOM34 in the ribosome, results in the binding of RLI1 (O60102) followed by ATP-dependent subunit dissociation.

Gene Ontology: GTPase activity (GO:0003924); rescue of stalled ribosome (GO:0072344); Dom34-Hbs1 complex (GO:1990533); nuclear-transcribed mRNA catabolic process, no-go decay (GO:0070966); positive regulation of translational initiation (GO:0045948); ribosome disassembly (GO:0032790); ribosome binding (GO:0043022)